CPD1G-360 (cpd26583) in ModelSEED biochemistry

formula C70H127N5O9P, charge -1; SMILES CCCCCCCCCCCCCCCCCCC(C)C(=O)CCCCCCCCCCCCCCCCC1CC1CCCCCCCCCCCCCCCCCCCC(=O)OP(=O)([O-])OC[C@H]1O[C@@H](n2cnc3c(N)ncnc32)[C@H](O)[C@@H]1O; InChIKey YUEXMKVVZQWYDU-QFAWNILUSA-M

Synonyms: a cis-keto-C60-meroacyl-adenylate

MetaCyc CPD1G-360

Formed in:
- ATP + a cis-keto-C60-meroacyl-[acp] <=> ADP + Phosphate + ACP + CPD1G-360 (rxn26651, EC 2.3.1.86)
- H2O + ATP + a cis-keto-C60-meroacyl-[acp] <=> PPi + ACP + CPD1G-360 (rxn44603)
Consumed in:
- H+ + 2-carboxyl-cerotoyl-CoA + CPD1G-360 <=> CoA + AMP + 2-carboxyl-cerotoyl-pks13 + cis-keto-meroacyl-pks13 (rxn26615, EC 2.1.1.-)
- H+ + RH + 2-carboxyl-cerotoyl-CoA + CPD1G-360 <=> CoA + CO2 + AMP + 3-oxo-C86-cis-keto-mycolate-pks13 (rxn46526)